MNXR100676: L-homoserineserine efflux via proton symport

Reaction: PMF [side 1] + L-homoserine [side 2] = PMF [side 2] + L-homoserine [side 1]
Mass and charge balanced. Transport between compartments.

The same reaction in each source database:
- BiGG HOMt2pp (L-homoserineserine efflux via proton symport): H+ [cytosol] + L-Homoserine [periplasm] = L-Homoserine [cytosol] + H+ [periplasm]
- MetaCyc TRANS-RXN-242 (L-homoserine:proton antiport): H+ [outside] + L-homoserine [inside] <=> H+ [inside] + L-homoserine [outside]
- Rhea 29003: L-homoserine(in) + H(+)(out) = L-homoserine(out) + H(+)(in)
- ModelSEED rxn08722 (TRANS-RXN-242.cp; Homoserine efflux; L-homoserine:proton antiport; L-homoserineserine efflux via proton symport): H+ [outside] + L-Homoserine [inside] = H+ [inside] + L-Homoserine [outside]
- ModelSEED rxn30487 (Homoserine efflux; HOMt; L-homoserine:proton antiport; L-homoserineserine efflux via proton symport; TRANS-RXN-242.cp): H+ [outside] + L-Homoserine [inside] = H+ [inside] + L-Homoserine [outside]
